Working model of TRIM24 in regulation of P-bodies in response to insulin
TRIM24 is an insulin-responsive regulator of P-bodies. Wen Wei, et al. Nat Commun. 2022;13:3972. PMC9270398, F9

A model for the insulin–PKB–TRIM24 signalling pathway in control of hepatic lipogenesis via P-bodies. Insulin stimulates phosphorylation of TRIM24 via PKB in hepatocytes, which translocates TRIM24 from the nucleus into the cytoplasm. Cytosolic TRIM24 is targeted to Pparγ-containing P-bodies, where it interacts with P-body components such as EDC4 and AGO1/2 and ubiquitinates these proteins to stabilise Pparγ mRNA. This pathway promotes lipid accumulation in the liver, and its inhibition alleviates diet-induced hepatosteatosis.

Possible Homo sapiens genes, matched automatically to the figure's text: TRIM24, IRS1, AGO2, EDC4
